IGLC1 (immunoglobulin lambda constant 1 (Mcg marker))
Signalling relations curated in SPIKE. Organism: Homo sapiens.

- Interacts with: UBQLN4 (IP) [PMID 16713569]; SGTA (IP) [PMID 16713569]; UBQLN1 (IP) [PMID 16713569]